# NCOA7 (nuclear receptor coactivator 7)

Organism: Homo sapiens
Source: CollecTRI2
Regulator class: transcription cofactor
Content: signed links from curated resources and from text mining of abstracts (ExTRI2); counts in brackets are statements of an increase or a decrease

Activated targets (3):
- AHR (aryl hydrocarbon receptor): ExTRI2 (2 up, 0 down); PMID 31481962
- CA2 (carbonic anhydrase 2): ExTRI2; PMID 29384414
- SLC4A1 (solute carrier family 4 member 1 (Diego blood group)): ExTRI2; PMID 29384414

Targets with no sign in the literature, given a positive sign by the database's default rules (3):
- CYP1A1 (cytochrome P450 family 1 subfamily A member 1): ExTRI2; PMID 25861343
- ATP6V0D2 (ATPase H+ transporting V0 subunit d2): ExTRI2; PMID 29384414, 33340069
- TNFRSF8 (TNF receptor superfamily member 8): ExTRI2; PMID 25861343
